# Protein SLG1 (SLG1, UniProt P54867)

Organism: Saccharomyces cerevisiae S288C

## Function
Plays a role during G1 to regulate entering or exiting the cell cycle. Involved in stress responses. Has a role in cell wall integrity signaling. Activates ROM1 or ROM2 catalyzed guanine nucleotide exchange toward RHO1. Important regulator of the actin cytoskeleton rearrangements in conditions of cell wall expansion and membrane stretching. Specifically required for the actin reorganization induced by hypo-osmotic shock. Multicopy suppressor of 1,3-beta-glucan synthase (GS). Activates GS upstream of RHO1. Acts positively on the PKC1-MAPK pathway. Activates transiently SLT2 during alkaline stress, which leads to an increase in the expression of several specific genes.

## Regulation
Protein SLG1 activates (+) RHO1 GDP-GTP exchange protein 1
Protein SLG1 activates (+) RHO1 GDP-GTP exchange protein 2